MNXR203507: reaction in the MetaNetX namespace

Reaction: a 3-O-{beta-D-galactosyl-(1->3)-[N-acetyl-beta-D-glucosaminyl-(1->6)]-N-acetyl-alpha-D-galactosaminyl}-L-threonyl-[protein] + UDP-alpha-D-galactose = UDP + a 3-O-{beta-D-Gal-(1->4)-beta-D-GlcNAc-(1->6)-[beta-D-Gal-(1->3)]-alpha-D-GalNAc}-L-threonyl-[protein]
Not balanced or not checked.
Compounds:
- a 3-O-{beta-D-galactosyl-(1->3)-[N-acetyl-beta-D-glucosaminyl-(1->6)]-N-acetyl-alpha-D-galactosaminyl}-L-threonyl-[protein] (MNXM1090887; rheaG:14420)
- UDP-alpha-D-galactose (MNXM1104754; chebi:66914), C15H22N2O17P2, charge -2, SMILES O=C1C=CN([C@@H]2O[C@H](COP(=O)([O-])OP(=O)([O-])O[C@H]3O[C@H](CO)[C@H](O)[C@H](O)[C@H]3O)[C@@H](O)[C@H]2O)C(=O)N1
- UDP (MNXM1102128; chebi:58223), C9H11N2O12P2, charge -3, SMILES O=C1C=CN([C@@H]2O[C@H](COP(=O)([O-])OP(=O)([O-])[O-])[C@@H](O)[C@H]2O)C(=O)N1
- a 3-O-{beta-D-Gal-(1->4)-beta-D-GlcNAc-(1->6)-[beta-D-Gal-(1->3)]-alpha-D-GalNAc}-L-threonyl-[protein] (MNXM1563496; rheaG:19815)

The same reaction in each source database:
- Rhea 82127: a 3-O-{beta-D-galactosyl-(1->3)-[N-acetyl-beta-D-glucosaminyl-(1->6)]-N-acetyl-alpha-D-galactosaminyl}-L-threonyl-[protein] + UDP-alpha-D-galactose = a 3-O-{beta-D-Gal-(1->4)-beta-D-GlcNAc-(1->6)-[beta-D-Gal-(1->3)]-alpha-D-GalNAc}-L-threonyl-[protein] + UDP + H(+)
